A pathway curated in 6 organisms.

Members:
- Trimethylamine methyltransferase MttB (EC 2.1.1.250), 4 proteins: Co(I)-[trimethylamine-specific corrinoid protein] + trimethylamine + H(+) = methyl-Co(III)-[trimethylamine-specific corrinoid protein] + dimethylamine
- Trimethylamine methyltransferase MttB1 (EC 2.1.1.250), 2 proteins: Co(I)-[trimethylamine-specific corrinoid protein] + trimethylamine + H(+) = methyl-Co(III)-[trimethylamine-specific corrinoid protein] + dimethylamine
- Trimethylamine methyltransferase MttB2 (EC 2.1.1.250), 2 proteins: Co(I)-[trimethylamine-specific corrinoid protein] + trimethylamine + H(+) = methyl-Co(III)-[trimethylamine-specific corrinoid protein] + dimethylamine
- Trimethylamine corrinoid protein 1, 2 proteins
- Trimethylamine corrinoid protein 2, 2 proteins
- Trimethylamine corrinoid protein, 1 protein
- [Co(II) methylated amine-specific corrinoid protein] reductase (EC 1.16.99.1), 1 protein: 2 Co(II)-[methylamine-specific corrinoid protein] + AH2 + ATP + H2O = 2 Co(I)-[methylamine-specific corrinoid protein] + A + ADP + phosphate + 3 H(+); 2 Co(II)-[dimethylamine-specific corrinoid protein] + AH2 + ATP + H2O = 2 Co(I)-[dimethylamine-specific corrinoid protein] + A + ADP + phosphate + 3 H(+); 2 Co(II)-[trimethylamine-specific corrinoid protein] + AH2 + ATP + H2O = 2 Co(I)-[trimethylamine-specific corrinoid protein] + A + ADP + phosphate + 3 H(+)

Pathway: methanogenesis from trimethylamine (one-carbon metabolism).
